Organism: Homo sapiens

## Subunits
AT-rich interactive domain-containing protein 4B (ARID4B, UniProt Q4LE39). Acts as a transcriptional repressor. May function in the assembly and/or enzymatic activity of the Sin3A corepressor complex or in mediating interactions between the complex and other regulatory complexes.
Histone deacetylase 1 (HDAC1, UniProt Q13547), EC 3.5.1.98. Responsible for the deacetylation of lysine residues on the N-terminal part of the core histones (H2A, H2B, H3 and H4). Histone deacetylation gives a tag for epigenetic repression and plays an important role in transcriptional regulation, cell cycle progression and developmental events. Histone deacetylases act via the formation of large multiprotein complexes. Deacetylates SP proteins, SP1 and SP3, and regulates their function. Component of the BRG1-RB1-HDAC1 complex, which negatively regulates the CREST-mediated transcription in resting neurons. Upon calcium stimulation, HDAC1 is released from the complex and CREBBP is recruited, which facilitates transcriptional activation. Deacetylates TSHZ3 and regulates its transcriptional repressor activity. Deacetylates 'Lys-310' in RELA and thereby inhibits the transcriptional activity of NF-kappa-B. Deacetylates NR1D2 and abrogates the effect of KAT5-mediated relieving of NR1D2 transcription repression activity. Component of a RCOR/GFI/KDM1A/HDAC complex that suppresses, via histone deacetylase (HDAC) recruitment, a number of genes implicated in multilineage blood cell development. Involved in CIART-mediated transcriptional repression of the circadian transcriptional activator: CLOCK-ARNTL/BMAL1 heterodimer. Required for the transcriptional repression of circadian target genes, such as PER1, mediated by the large PER complex or CRY1 through histone deacetylation.
Histone deacetylase 2 (HDAC2, UniProt Q92769), EC 3.5.1.98. Forms transcriptional repressor complexes by associating with MAD, SIN3, YY1 and N-COR. Interacts in the late S-phase of DNA-replication with DNMT1 in the other transcriptional repressor complex composed of DNMT1, DMAP1, PCNA, CAF1. Deacetylates TSHZ3 and regulates its transcriptional repressor activity
Histone-binding protein RBBP4 (RBBP4, UniProt Q09028). Core histone-binding subunit that may target chromatin assembly factors, chromatin remodeling factors and histone deacetylases to their histone substrates in a manner that is regulated by nucleosomal DNA. Component of several complexes which regulate chromatin metabolism. These include the chromatin assembly factor 1 (CAF-1) complex, which is required for chromatin assembly following DNA replication and DNA repair; the core histone deacetylase (HDAC) complex, which promotes histone deacetylation and consequent transcriptional repression; the nucleosome remodeling and histone deacetylase complex (the NuRD complex), which promotes transcriptional repression by histone deacetylation and nucleosome remodeling; the PRC2/EED-EZH2 complex, which promotes repression of homeotic genes during development; and the NURF (nucleosome remodeling factor) complex.
Histone-binding protein RBBP7 (RBBP7, UniProt Q16576). Core histone-binding subunit that may target chromatin remodeling factors, histone acetyltransferases and histone deacetylases to their histone substrates in a manner that is regulated by nucleosomal DNA. Component of several complexes which regulate chromatin metabolism. These include the type B histone acetyltransferase (HAT) complex, which is required for chromatin assembly following DNA replication; the core histone deacetylase (HDAC) complex, which promotes histone deacetylation and consequent transcriptional repression; the nucleosome remodeling and histone deacetylase complex (the NuRD complex), which promotes transcriptional repression by histone deacetylation and nucleosome remodeling; and the PRC2/EED-EZH2 complex, which promotes repression of homeotic genes during development; and the NURF (nucleosome remodeling factor) complex.
Histone deacetylase complex subunit SAP130 (SAP130, UniProt Q9H0E3). Acts as a transcriptional repressor. May function in the assembly and/or enzymatic activity of the mSin3A corepressor complex or in mediating interactions between the complex and other regulatory complexes.
Histone deacetylase complex subunit SAP30 (SAP30, UniProt O75446). Involved in the functional recruitment of the Sin3-histone deacetylase complex (HDAC) to a specific subset of N-CoR corepressor complexes. Capable of transcription repression by N-CoR. Active in deacetylating core histone octamers (when in a complex) but inactive in deacetylating nucleosomal histones.
Paired amphipathic helix protein Sin3a (SIN3A, UniProt Q96ST3). Acts as a transcriptional repressor. Corepressor for REST. Interacts with MXI1 to repress MYC responsive genes and antagonize MYC oncogenic activities. Also interacts with MXD1-MAX heterodimers to repress transcription by tethering SIN3A to DNA. Acts cooperatively with OGT to repress transcription in parallel with histone deacetylation. Involved in he control of the circadian rhythms. Required for the transcriptional repression of circadian target genes, such as PER1, mediated by the large PER complex through histone deacetylation.
Sin3 histone deacetylase corepressor complex component SDS3 (SUDS3, UniProt Q9H7L9). Regulatory protein which represses transcription and augments histone deacetylase activity of HDAC1. May have a potential role in tumor suppressor pathways through regulation of apoptosis. May function in the assembly and/or enzymatic activity of the mSin3A corepressor complex or in mediating interactions between the complex and other regulatory complexes.

Enzyme or complex: SAP complex (Sin3-associated protein complex)